L-arginine degradation via ADI pathway in Bifidobacterium longum subsp. infantis (strain ATCC 15697 / DSM 20088 / JCM 1222 / NCTC 11817 / S12)

Class: Amino-acid degradation

Sub-pathway: carbamoyl phosphate from L-arginine
Step 2 of 2: Ornithine carbamoyltransferase, gene arcB (Blon_1877), UniProt B7GTP2, EC 2.1.3.3
  carbamoyl phosphate + L-ornithine = L-citrulline + phosphate + H(+) [RHEA:19513]
  Location: Cytoplasm
  Function: Reversibly catalyzes the transfer of the carbamoyl group from carbamoyl phosphate (CP) to the N(epsilon) atom of ornithine (ORN) to produce L-citrulline.
  Evidence for the pathway: by sequence model
